The Pore-supported Lipid Membrane (PsLM) Family (TC 1.D.128)
============================================================

Transporter Classification Database family. Class 1: Channels/Pores; subclass 1.D: Non-Ribosomally Synthesized Channels.

The Pore-supported Lipid Membrane (PsLM) Family

Several artificial porous membrane supports have been described. One of these involves lipid bilayers supported on teflon filters which provide a functional environment for protein ion channels (Phung et al. 2011). Many ion channel proteins have binding sites for toxins and pharmaceutical drugs and therefore have much promise as the sensing entity in high throughput technologies and biosensor devices., yet measurement of ionic conductance changes through ion channels requires a robust biological membrane with sufficient longevity for practical applications. The conventional planar BLM is 100-300 μm in diameter and typically contains fewer than a dozen channels whereas pharmaceutical screening methods in cells use current recordings for many ion channels. Phung et al. 2011 presented a method for the fabrication of a disposable porous-supported bilayer lipid membrane (BLM) ion channel biosensor using hydrated Teflon (polytetrafluoroethylene, PTFE) filter material (pore size 5 μm, filter diameter=1 mm). The lipid layer is monitored for its thickness and mechanical stability by electrical impedance spectroscopy. The results showed membrane capacitances of 1.8±0.2 nF and membrane resistances of 25.9±4.1 GΩ, indicating the formation of lipid bilayers. The current level increased upon addition of the pore-forming peptide gramicidin. Following addition of liposomes containing voltage-gated sodium channels, small macroscopic sodium currents (1-80 pA) could be recorded. By preloading the porous Teflon with sodium channel proteoliposomes, prior to BLM formation, currents of 1-10 nA could be recorded in the presence of the activator veratridine that increased with time, and were inhibited by tetrodotoxin. A lack of rectification suggests that the channels incorporated in both orientations. This work demonstrates that PTFE filters can support BLMs that provide an environment in which ion channels can maintain their functional activity relevant for applications in drug discovery, toxin detection, and odour sensing (Phung et al. 2011). hERG channel pharmacology was studied using such a system (Zhang et al. 2012).

Porous-supported lipid membranes (pSLM) provide flexible platforms for studying the surface chemistry of the cell due to their high stability and fluidity, and their ability to study the transmembrane process of the molecules. Sun et al. 2020 reviewed PsLMs and divided them into three types according to the way of the porous materials support the lipid membrane,. These types (1) contain the lipid membrane on the pores of the porous materials, (2) have the lipid membrane on both sides of the porous material, and (3) have the lipid membrane in the pores of the porous materials. All of these pSLMs were reviewed and systematically elaborated from several aspects, including the substrates, formation, and characterization. Meanwhile, the advantages and disadvantages of each model membranes were summarized. Finally, suggestions for selecting appropriate pSLM and future directions in this area are discussed (Sun et al. 2020).